Senna leaf (JP19)
KEGG drug D06751
Also called: Powdered senna leaf (JP19)

## Properties
Source: Cassia angustifolia, Cassia
Component: Kaempferol, Rhein, Aloe-emodin, Chrysophanol, Sennoside A, Sennoside B, Sennoside C, Sennoside D, Sennoside G, Rhein-aloe-emodin-dianthrone glucoside, Aloe-emodin-dianthrone glucoside, Chrysophanol glycoside, Naphthalene derivative, Kaempferol glycoside

## Efficacy
Laxative (cathartic)

## Classification
Therapeutic category of drugs in Japan > 5  Crude drugs and Chinese medicine formulations > 51  Crude drugs > 510  Crude drugs > 5100  Crude drugs
Classification of Japanese OTC drugs > Agents for digestive organs > 17 Cathartics
Risk category of Japanese OTC drugs > Designated second-class OTC drugs > Crude drugs > Senna
Risk category of Japanese OTC drugs > Second-class OTC drugs > Crude drugs > Senna
Crude drugs > Dicot plants: rosids > Fabaceae (pea family)
Drugs listed in the Japanese Pharmacopoeia > Crude drugs

## Comment
Fabaceae (pea family) Senna leaf
Major component: Sennoside
Therapeutic category: 5100
Product: D06751<JP>
Product (mixture): D08710<JP> D08711<JP>

## Cross-references
PubChem: 47208402
